A drug

[Properties]
Formula: C26H27Cl2FN6O3. 2HCl
Exact mass: 632.1039
Mol weight: 634.35

[Efficacy]
Antineoplastic, Anaplastic lymphoma kinase (ALK) inhibitor

[Diseases]
Non-small cell lung cancer (ALK positive)

[Targets]
EML4-ALK [HSA_VAR:238v1]
ALK* (CD246) [HSA_VAR:238v2]

[Pathways of the targets]
Pathways in cancer (hsa05200)
Non-small cell lung cancer (hsa05223)
PD-L1 expression and PD-1 checkpoint pathway in cancer (hsa05235)

[Networks]
Non-small cell lung cancer (nt06266)

[Metabolism]
Enzyme: CYP3A

[Class]
Antineoplastic
DG01918  Tyrosine kinase inhibitor
DG03136  ALK inhibitor
Metabolizing enzyme substrate
DG01633  CYP3A/CYP3A4 substrate

Name of this drug: Ensartinib hydrochloride (USAN)
KEGG drug D11356
Also called: Ensacove (TN)

[Classification]
USP drug classification > Antineoplastics > Molecular Target Inhibitors > Multitargeted Kinase Inhibitors, ALK > Ensartinib
Drug groups > Antineoplastic > DG01918  Tyrosine kinase inhibitor > DG03136  ALK inhibitor > DG02996  Ensartinib
Drug groups > Metabolizing enzyme substrate > DG01633  CYP3A/CYP3A4 substrate > DG02996  Ensartinib
Target-based classification of drugs > Protein kinases > Receptor tyrosine kinases (RTK) > ALK family > EML4-ALK [HSA_VAR:238v1]
Target-based classification of drugs > Protein kinases > Receptor tyrosine kinases (RTK) > ALK family > ALK* (CD246) [HSA_VAR:238v2]
New drug approvals in the USA [br08319.html] > New molecular entities and new therapeutic biological products
New drug approvals in the USA, Europe and Japan [br08328.html] > Approval dates by FDA, EMA and PMDA
Drug metabolizing enzymes and transporters [br08309.html] > Drug metabolizing enzymes
Pharmacogenomic biomarkers [br08341.html] > Somatic variations in targeted cancer therapies

[Comment]
Chemical structure group: DG02996
Product (DG02996): D11356<US>

[Cross-references]
PubChem: 384585334
